Aprepitant
Mus musculus, Comparative Toxicogenomics Database, MeSH D000077608

Interactions in context:
- Aprepitant inhibits the reaction [TAC1 protein results in increased expression of MMP12 mRNA] (PMID 18441096)
- Aprepitant inhibits the reaction [TAC1 protein results in increased expression of TACR1 mRNA] (PMID 18441096)

Effects on cell and tissue processes:
- Aprepitant inhibits the reaction [T-2 Toxin results in decreased eating behavior] (PMID 30336258)
- Aprepitant inhibits the reaction [TAC1 protein results in decreased eating behavior] (PMID 30336258)
